SynGO synapse annotation of Drd1
GO-CAM causal activity model. Organism: Rattus norvegicus.
Rationale: Fig.5: "Electron micrographs showing immunoperoxidase labeling for the D1 receptor within the ICMs" - "The D1R was most commonly found within spines (Fig. 5a, b) that typically received asymmetric synaptic inputs from unlabeled terminals. In some instances, D1R-labeled spines were seen to emerge from parent dendrites that were devoid of D1R labeling (Fig. 5c). The D1R was less commonly present within dendrites (Fig. 5d) or axon terminals (Fig. 5e)." - Based on the known transmembrane topology of the protein, the "integral component of ... membrane" term was chosen.. Experimental description: "Eleven adult male Spraque Dawley rats weighing 300-400 g were used in this study."

Annotated activities:
1. activity of Drd1 [PMID 18340460]
   occurs in: postsynaptic membrane (part of glutamatergic synapse (part of amygdala)) [PMID 18340460]

Gene products: Drd1